A KEGG ortholog group

[Reactions catalysed]
* 1-Hydroxy-2-methyl-2-butenyl 4-diphosphate + 2 Reduced ferredoxin + 2 H+ <=> Isopentenyl diphosphate + 2 Oxidized ferredoxin + H2O (R05884)
* Dimethylallyl diphosphate + 2 Oxidized ferredoxin + H2O <=> 1-Hydroxy-2-methyl-2-butenyl 4-diphosphate + 2 Reduced ferredoxin + 2 H+ (R08210)
* Dimethylallyl diphosphate + NADP+ + H2O <=> 1-Hydroxy-2-methyl-2-butenyl 4-diphosphate + NADPH + H+ (R07219)
* Isopentenyl diphosphate + NAD+ + H2O <=> 1-Hydroxy-2-methyl-2-butenyl 4-diphosphate + NADH + H+ (R08209)

[Pathways]
* Terpenoid backbone biosynthesis (map00900)
* Metabolic pathways (map01100)
* Biosynthesis of secondary metabolites (map01110)

[Modules]
* C5 isoprenoid biosynthesis, non-mevalonate pathway (M00096)

[Functional classification]
* Enzymes > 1. Oxidoreductases > 1.17  Acting on CH or CH2 groups > 1.17.7  With an iron-sulfur protein as acceptor > 1.17.7.4  this ortholog

This ortholog is 4-hydroxy-3-methylbut-2-en-1-yl diphosphate reductase.
KEGG ortholog K03527
Symbol: ispH, lytB
EC: 1.17.7.4

[Genes in model organisms]
* Arabidopsis thaliana (thale cress): HDR
* Escherichia coli K-12 MG1655: ispH
* Bacillus subtilis subsp. subtilis 168: ispH
* Oryza sativa japonica (Japanese rice): ISPH
* Mycobacterium tuberculosis H37Rv: lytB2, Rv3382c
* Pseudomonas aeruginosa PAO1: lytB
* Synechocystis sp. PCC 6803: slr0348

[Cross-references]
* COG: COG0761
* GO: 0051745

[References]
* Rohdich F et al. Studies on the nonmevalonate terpene biosynthetic pathway: metabolic role of IspH (LytB) protein. Proc Natl Acad Sci U S A 99:1158-63 (2002) doi:10.1073/pnas.032658999
